Compound: 2-Hydroxy-3-methyl-beta-keto-L-tyrosyl-[pcp]
KEGG compound C12465

Properties:
* Formula: C10H10NO4SR

Comment:
* Generic compound in reaction hierarchy
* R = PCP (peptidyl carrier protein)

Cross-references:
* PubChem: 582855
* ChEBI: 31081
